Pathway figure: Ingenuity Pathway Analysis of Molecular Activation Based on Gene Expression Profiles(A) Gene expression data were analyzed by Ingenuity Pathway Analysis
Paper: The Supercarbonate Apatite-MicroRNA Complex Inhibits Dextran Sodium Sulfate-Induced Colitis. Tadafumi Fukata, et al. Mol Ther Nucleic Acids. 2018 Sep 7;12:658-671. PMC6083010, F3
Candidate Homo sapiens genes, from OCR of the figure and alias matching: TLR4, PRL, IRF7, IFNA2, IFNG, IFNL1, 100187907, TIRAP, TLR9, TLR3, TLR7, IRF3, IRF5, APP, STAT1, NFATC2, MAVS, SAMSN1, EIF2AK2, IL21, SASH1, DOCK8, STAT4, FZD9, PARP1, TGM2, MYD88, NOS2, IRF1, MSC, IFNL4, RELA, FADD, TNK1, SYVN1, PAF1, JAK1, STAT2, IKBKG, F2RL1, CHUK, PARP9, HIF1A, MAK

Caption: Ingenuity Pathway Analysis of Molecular Activation Based on Gene Expression Profiles(A) Gene expression data were analyzed by Ingenuity Pathway Analysis. Molecules that were activated by DSS treatment are displayed according to Z scores (extent of activation based on gene expression profile), which were determined by comparison of a non-DSS-treated mouse with a DSS+NC mouse on day 4 (left column). Note that sCA-miR-29a (center column) or sCA-miR-29b (right column) reversed the activation of the molecules to various extents. Many interferon (IFN) pathway-associated molecules were identified (green). (B) An intracellular signaling pathway map shows the production of inflammatory cytokines and IFN because of interactions of ligands with Toll-like receptors (TLRs). Genes activated by DSS treatment are shown in red. (C) Genes activated by DSS treatment are superimposed on known IFN signaling pathways. Orange indicates genes that are predicted to be activated by Ingenuity Pathway Analysis. Purple indicates upregulated genes according to mRNA array analysis.
